Relations of Homo sapiens trans-Tetradec-2-enoyl-[acp] in Recon X, through Pathway Commons
These relations were computed from reaction records, so a cited paper may support only one of the underlying steps.

trans-Tetradec-2-enoyl-[acp] is produced from myristoyl-[acyl-carrier protein] [PMID 7567999].
trans-Tetradec-2-enoyl-[acp] is used to produce myristoyl-[acyl-carrier protein] [PMID 7567999].